Organism: Chelativorans sp. (strain BNC1)

Sub-pathway: 3-deoxy-D-manno-octulosonate from D-ribulose 5-phosphate
Step 2 of 3: 2-dehydro-3-deoxyphosphooctonate aldolase, gene kdsA (Meso_1633), UniProt Q11HU7, EC 2.5.1.55
  D-arabinose 5-phosphate + phosphoenolpyruvate + H2O = 3-deoxy-alpha-D-manno-2-octulosonate-8-phosphate + phosphate [RHEA:14053]
  Location: Cytoplasm
  Evidence for the pathway: by sequence model

Pathway: 3-deoxy-D-manno-octulosonate biosynthesis (carbohydrate biosynthesis) in Chelativorans sp. (strain BNC1).
